kelch-like protein 42
KEGG ortholog K27973
Symbol: KLHL42

Functional classification
* KEGG Orthology (KO) > Brite Hierarchies > Protein families: genetic information processing > Ubiquitin system
* Ubiquitin system > Ubiquitin ligases (E3) > Multi subunit type E3 > Cul3 complex > Adoptor and target recognizing subunit (BTB)

Genes in model organisms
* Homo sapiens (human): KLHL42
* Mus musculus (house mouse): Klhl42
* Rattus norvegicus (rat): Klhl42
* Danio rerio (zebrafish): klhl42

References
* Cummings CM et al. The Cul3/Klhdc5 E3 ligase regulates p60/katanin and is required for normal mitosis in mammalian cells. J Biol Chem 284:11663-75 (2009) doi:10.1074/jbc.M809374200
